Organism: Homo sapiens
Source: CollecTRI2 (part 1 of 2)
Regulator class: DNA-binding transcription factor
Content: signed links from curated resources and from text mining of abstracts (ExTRI2); counts in brackets are statements of an increase or a decrease

Activated targets (314):
- ABCA1 (ATP binding cassette subfamily A member 1): ExTRI2; PMID 25323790
- ACER2: ExTRI2; PMID 36450714, 31668872
- ACP3 (acid phosphatase 3): ExTRI2; PMID 24434023
- ACTA1: ExTRI2; PMID 19801454
- ADAMTS4: ExTRI2 (4 up, 0 down); PMID 31148341, 31251999, 20495569, 28171766
- ADAMTS5: ExTRI2 (2 up, 0 down); PMID 30798606, 33155655, 31765607
- ADM: ExTRI2, GEREDB (7 up, 0 down); PMID 12099714, 18508787, 35532553, 22235342
- ADORA2A: ExTRI2, DoRothEA_A (3 up, 0 down); PMID 19541651, 28928465, 35740651, 21840298, 25956511
- AKT1: ExTRI2 (3 up, 0 down); PMID 30107094, 25565665, 24037093, 25524285
- ALKBH5: ExTRI2; PMID 27001847
- ANGPT2 (angiopoietin 2): ExTRI2 (2 up, 0 down); PMID 19439736, 22426208
- ANGPTL4: ExTRI2; PMID 29739381, 23455322
- ANKRD31 (ankyrin repeat domain 31): ExTRI2; PMID 27373565
- AREG: ExTRI2 (6 up, 0 down); PMID 29483579, 21927022
- ARG1: ExTRI2 (3 up, 0 down); PMID 24947359, 29422647, 27432976, 20194441
- ASPHD2 (aspartate beta-hydroxylase domain containing 2): ExTRI2; PMID 20375133
- ATP7A: ExTRI2 (4 up, 0 down); PMID 21346155, 23174565, 23814049
- BAK1: ExTRI2; PMID 27119229
- BCAT1: ExTRI2; PMID 32088728
- BCL9 (BCL9 transcription coactivator): ExTRI2 (2 up, 0 down); PMID 27121066, 28074862
- BCRP1: ExTRI2 (3 up, 0 down); PMID 30536571
- BMAL1: ExTRI2, GEREDB; PMID 20950696, 25591621
- BNIP3: ExTRI2, GEREDB (7 up, 3 down); PMID 20513003, 30704780, 22753893, 26746864, 30819186, 25394489, 30555801, 22777959 and 5 more
- BNIP3L: ExTRI2; PMID 26746864
- CA9: ExTRI2, TRRUST, TFactS, GEREDB, DoRothEA_A (9 up, 1 down); PMID 12171890, 20061373, 37489462, 31339433, 16981244, 25866226, 30555801, 22777959 and 4 more
- CACNA1A: ExTRI2, SIGNOR (3 up, 0 down); PMID 15833863
- CAMP: ExTRI2; PMID 22538402
- CASP3: ExTRI2; PMID 20513003
- CASP7: ExTRI2; PMID 18511933
- CAT: ExTRI2 (2 up, 0 down); PMID 35472707, 19404942
- CAV1 (caveolin 1): ExTRI2 (3 up, 0 down); PMID 24891620
- CCN5: ExTRI2 (3 up, 0 down); PMID 21927022, 27774464, 16740701
- CCND1: ExTRI2 (13 up, 1 down); PMID 37835592, 36500549, 27765951, 27793037, 22894905, 24486412, 27635045, 25338835 and 16 more
- CCR1: ExTRI2; PMID 28855206
- CCR7: ExTRI2, TRRUST, GEREDB (8 up, 0 down); PMID 19305150, 20738921
- CD274: ExTRI2 (11 up, 2 down); PMID 26707870, 29250198, 38173534, 26945902, 37284036, 34789838, 38038129, 36314599 and 1 more
- CD36: ExTRI2; PMID 32432822
- CD44 (CD44 molecule (IN blood group)): ExTRI2 (2 up, 0 down); PMID 25396735, 36804853, 32110277
- CD70 (CD70 molecule): ExTRI2 (5 up, 0 down); PMID 29721188, 35216458
- CD8A: ExTRI2; PMID 36314599
- CDCP1 (CUB domain containing protein 1): ExTRI2 (5 up, 0 down); PMID 28104028, 26307391, 23378636, 34341128
- CDH5: ExTRI2 (5 up, 1 down); PMID 29422508, 17563748, 23645533, 28599281, 36421334, 25574837
- CDKN1B: ExTRI2, GEREDB (4 up, 0 down); PMID 19342889, 24599965
- CEBPB: ExTRI2; PMID 22095691
- CEBPD: ExTRI2; PMID 37059730
- CEMIP (cell migration inducing hyaluronidase 1): ExTRI2 (2 up, 0 down); PMID 26009875
- CITED2: ExTRI2 (3 up, 0 down); PMID 17804822, 19035510, 21888897, 16740701
- CLDN15: ExTRI2 (2 up, 0 down); PMID 35710307
- COL10A1: ExTRI2, TRRUST, GEREDB (6 up, 0 down); PMID 20495570, 24512978
- COL1A1: ExTRI2; PMID 35802383
- COL2A1: ExTRI2 (2 up, 0 down); PMID 32940061, 26359943
- COL4A2: ExTRI2; PMID 33112842
- CRY1: ExTRI2; PMID 25591621
- CRY2: ExTRI2; PMID 25591621
- CSNK1E: ExTRI2; PMID 25591621
- CTNNB1: ExTRI2 (8 up, 2 down); PMID 28713928, 21159632, 25396735, 32267722, 23749643, 25889500
- CXCL12: ExTRI2 (3 up, 1 down); PMID 28855206, 36500549, 31951966, 37392019, 33512384, 27143681
- CXCL3: ExTRI2; PMID 30798606, 27956697
- CXCL8: ExTRI2, CytReg (2 up, 0 down); PMID 21925595, 23478175
- CXCR4: ExTRI2 (8 up, 0 down); PMID 28855206, 26439684, 16929169, 26620723, 36500549, 29307582, 20644254, 30324106 and 3 more
- CYBRD1: ExTRI2 (2 up, 0 down); PMID 21359624, 19147412, 23981688, 21346155, 21191310, 23395174, 25385426
- DBH (dopamine beta-hydroxylase): ExTRI2, GEREDB; PMID 19457096
- DDC: ExTRI2; PMID 19457096
- DLL4: ExTRI2 (2 up, 0 down); PMID 22426208, 36421334, 19439736
- DMRT1: ExTRI2; PMID 21346155, 22684009
- DPYD: ExTRI2 (2 up, 0 down); PMID 34645611
- DUOX1: ExTRI2; PMID 37879473
- EDN1: ExTRI2 (8 up, 0 down); PMID 32235007, 34031851, 14766767, 33512384, 23395173, 24136229, 37463421, 24473118 and 2 more
- EDNRB: ExTRI2; PMID 19439736
- EFNA1: ExTRI2 (3 up, 0 down); PMID 18434321
- EGF: ExTRI2; PMID 33208727, 33762574
- EGFR: ExTRI2 (11 up, 0 down); PMID 17670948, 22894905, 31794514, 20395290, 26849233, 32291411, 33088626, 21927022 and 2 more
- EGLN1: ExTRI2; PMID 35269911, 15156561, 22451659
- EGLN3: ExTRI2, DoRothEA_A (4 up, 0 down); PMID 20061373, 15156561, 35269911, 22451659, 28538180
- EIF3E: ExTRI2; PMID 20713899, 17324924
- ELN: ExTRI2; PMID 27373565, 33796838
- ENAH: ExTRI2; PMID 26923292
- ENG: ExTRI2; PMID 17322369
- ENPP2: ExTRI2 (4 up, 0 down); PMID 37108194
- EPHB2: ExTRI2; PMID 31933858
- EPO: ExTRI2, DoRothEA_A (78 up, 8 down); PMID 9000051, 17804822, 34724959, 22275802, 24722450, 9113979, 19908127, 15039136 and 83 more
- EPOR: ExTRI2 (2 up, 0 down); PMID 18508787, 29534684, 26419263
- ERRFI1 (ERBB receptor feedback inhibitor 1): ExTRI2; PMID 18077449
- ESR2: ExTRI2 (3 up, 0 down); PMID 29394091, 27529370, 34461182
- F7: ExTRI2, HTRI (4 up, 0 down); PMID 17018600, 22402494
- FAM120C: ExTRI2; PMID 12767996
- FAS: ExTRI2 (2 up, 0 down); PMID 21869830, 25553838, 25180873
- FBXO32 (F-box protein 32): ExTRI2; PMID 27480933
- FLG: ExTRI2; PMID 24999590
- FLT1: ExTRI2, TRRUST, TFactS, GEREDB, DoRothEA_A (20 up, 0 down); PMID 15192019, 19616846, 34665260, 30478339, 18625704, 36421334, 21765015, 36876500
- FOS: ExTRI2; PMID 25565665
- FOXM1: ExTRI2 (5 up, 1 down); PMID 27150457, 30669752, 35159310, 22033266, 29948390
- FOXP3: ExTRI2; PMID 31275431
- FUT4: ExTRI2; PMID 34976166
- FXN: ExTRI2 (2 up, 0 down); PMID 17322295
- GAPDH: ExTRI2; PMID 12697324
- GCG: ExTRI2 (3 up, 0 down); PMID 34902628
- GDF10: ExTRI2; PMID 18077449
- GLI1: ExTRI2; PMID 25585786
- GLIS1: ExTRI2 (4 up, 0 down); PMID 24383088, 32047936
- GLP1R: ExTRI2; PMID 35045308
- GLUL: ExTRI2; PMID 24879016
- GOLM1: ExTRI2 (3 up, 0 down); PMID 29552166
- GOT1: ExTRI2 (2 up, 1 down); PMID 28544376, 35743139
- HAMP: ExTRI2 (4 up, 3 down); PMID 37562670, 19352007, 32981311, 22869521, 26325330, 37246471, 18671304, 19924283
- HBA1: SIGNOR (2 up, 0 down); PMID 20534544
- HBB (hemoglobin subunit beta): SIGNOR (2 up, 0 down); PMID 20534544
- HEY1: ExTRI2; PMID 28004073
- HEY2: ExTRI2; PMID 35912776, 35004266
- HGF (hepatocyte growth factor): ExTRI2 (3 up, 0 down); PMID 32515984, 29268860
- HIF3A: ExTRI2, GEREDB (4 up, 1 down); PMID 19571379, 26012551, 27284334, 37020556
- HILPDA: ExTRI2; PMID 30962421
- HIPK3: ExTRI2; PMID 32903845
- HK2: ExTRI2; PMID 17760870
- HMOX1: ExTRI2; PMID 21777345, 17967803
- HSD3B1: ExTRI2; PMID 35536859
- HSPB2 (heat shock protein family B (small) member 2): ExTRI2; PMID 22295069
- ICAM1: ExTRI2 (2 up, 0 down); PMID 34455812, 20574001
- IGF1R: ExTRI2; PMID 24598112
- IGF2: ExTRI2; PMID 23479510
- IGFBP1: ExTRI2 (3 up, 0 down); PMID 25757011, 16166214
- IL13 (interleukin 13): ExTRI2; PMID 20552026
- IL17A: ExTRI2; PMID 25565665
- IL1A: ExTRI2; PMID 11359806, 23049530
- IL1B: ExTRI2 (5 up, 0 down); PMID 30798606, 23417678, 37105394, 26578520, 25565665, 37933447
- IL31: ExTRI2 (8 up, 0 down); PMID 28067314, 33819507
- IL4: ExTRI2; PMID 20552026
- IL6: ExTRI2 (12 up, 1 down); PMID 11359806, 31148341, 33428604, 33130081, 21590680, 24914685, 25329441, 31529728 and 3 more
- IL9: ExTRI2; PMID 27278750
- ILK (integrin linked kinase): ExTRI2; PMID 29656700
- INHA: ExTRI2 (5 up, 0 down); PMID 28115494
- INHBA: ExTRI2; PMID 18077449
- INS: ExTRI2; PMID 32534258
- INSIG1: ExTRI2; PMID 25517638
- INVS: ExTRI2; PMID 26923292
- IRF9: ExTRI2 (2 up, 0 down); PMID 30355451, 17324924, 35995140
- IRS2: ExTRI2 (6 up, 1 down); PMID 34151583, 37325570, 24037094, 32534258, 24037093, 35732606
- ITGB3: ExTRI2; PMID 28418174
- ITPR1: ExTRI2 (2 up, 0 down); PMID 25714778, 25297632, 25949883
- JAK2: ExTRI2; PMID 25565665
- KCNJ11: ExTRI2 (3 up, 0 down); PMID 22403787, 24898587
- KDM2A: SIGNOR (2 up, 0 down); PMID 32938217
- KDM2B: SIGNOR (2 up, 0 down); PMID 32938217
- KDM3A: ExTRI2, SIGNOR (2 up, 0 down); PMID 32938217, 30716474
- KDM4B: SIGNOR (2 up, 0 down); PMID 32938217
- KDM4C: SIGNOR (2 up, 0 down); PMID 32938217
- KDM5A: SIGNOR (2 up, 0 down); PMID 32938217
- KDM5B: ExTRI2, SIGNOR (3 up, 0 down); PMID 32938217, 30784290
- KDM5C: SIGNOR (2 up, 0 down); PMID 32938217
- KDM6B: ExTRI2, SIGNOR (3 up, 0 down); PMID 32938217, 25520177
- KDM7A: SIGNOR (2 up, 0 down); PMID 32938217
- KDR: ExTRI2, TFactS, GEREDB (15 up, 0 down); PMID 15192019, 37835592, 12464608, 19837976, 20824203, 36421334, 32736070, 23178531 and 6 more
- KITLG: ExTRI2 (4 up, 0 down); PMID 28153790, 30758643
- KLF6: ExTRI2; PMID 30858363
- LAMA4: ExTRI2; PMID 32591431
- LAMB1 (laminin subunit beta 1): ExTRI2; PMID 33112842
- LCN2: ExTRI2; PMID 27477830
- LDHA: ExTRI2, NTNU Curated (5 up, 0 down); PMID 9746763, 34329568, 29946188, 28193910, 21984395, 25218350, 12149506
- LIF: ExTRI2 (5 up, 0 down); PMID 25726527
- LIMK1: ExTRI2; PMID 23437279
- LOX: ExTRI2 (2 up, 0 down); PMID 25501874, 28624448, 30388216
- MALAT1: ExTRI2 (3 up, 0 down); PMID 34012919, 26735578, 27524242
- MAML3: ExTRI2; PMID 20375133
- MAPK1: ExTRI2; PMID 25565665, 27765951
- MAPK8: ExTRI2; PMID 25565665
- MIF: ExTRI2; PMID 28993199, 24709424
- MIR191: ExTRI2; PMID 29277653
- MIR210 (microRNA 210): ExTRI2 (2 up, 0 down); PMID 24951777
- MIR301A: ExTRI2 (2 up, 0 down); PMID 32476798
- MIR3613 (microRNA 3613): ExTRI2; PMID 32978369
- MMP1: ExTRI2 (2 up, 0 down); PMID 26343184, 20495569
- MMP12: ExTRI2 (2 up, 0 down); PMID 20495569, 26209889
- MMP13: ExTRI2, GEREDB (17 up, 0 down); PMID 20495570, 31148341, 26892680, 31251999, 30798606, 25569085, 26120493, 26642431 and 9 more
- MMP14: ExTRI2, TRRUST; PMID 15592504, 17140440, 23222716, 23563312
- MMP2: ExTRI2 (8 up, 1 down); PMID 35802383, 27313686, 24535905, 25338835, 23563312
- MMP3: ExTRI2 (6 up, 0 down); PMID 31148341, 26642431, 21590680, 25569085, 20495569, 28171766
- MMP9: ExTRI2 (6 up, 0 down); PMID 30090327, 33155655, 25338835, 20495569, 32850947, 31148343, 21512133
- MSC: TRRUST; PMID 21081659
- MT3: ExTRI2; PMID 30813460
- MTF1: ExTRI2; PMID 26241779, 25266449
- MTFR2: ExTRI2; PMID 31740625
- MUC2: ExTRI2 (2 up, 0 down); PMID 36095963
- MXD1: ExTRI2; PMID 23459071
- MYBL2: ExTRI2 (2 up, 0 down); PMID 28394947
- MYC: ExTRI2 (11 up, 4 down); PMID 37835592, 27793037, 27765951, 28709643, 25524285, 34339013, 24236059, 33116584 and 9 more
- NAE1: ExTRI2; PMID 31817100
- NAMPT: ExTRI2 (3 up, 0 down); PMID 26209889, 24347567, 32142369
- NANOG: ExTRI2, GEREDB (5 up, 2 down); PMID 19755485, 35004266, 25271810, 28079892, 31591207, 30340507, 30784290, 21499329
- NCOA4 (nuclear receptor coactivator 4): ExTRI2; PMID 32659785
- NEAT1: ExTRI2 (5 up, 0 down); PMID 30845377, 25417700, 26289678, 31634682, 29091312
- NEK1: ExTRI2; PMID 30635121
- NEK8: ExTRI2; PMID 25451921
- NEU3: ExTRI2 (2 up, 0 down); PMID 29035368, 32476784
- NFATC2: ExTRI2; PMID 20375133
- NFIL3: ExTRI2; PMID 24421394
- NGFR: ExTRI2; PMID 30784290
- NOS2: ExTRI2 (5 up, 0 down); PMID 34588778, 34031851, 30798606, 23788631, 20495569, 25565665, 26972697, 20194441
- NOTCH1: ExTRI2; PMID 32736070
- NOTCH3: ExTRI2; PMID 28004073
- NOX4: ExTRI2; PMID 20039838
- NR1I2: ExTRI2; PMID 32801751
- NRF1: ExTRI2; PMID 31430204
- NRIP1: ExTRI2; PMID 35501580
- NUDT1: ExTRI2 (3 up, 0 down); PMID 34841698
- PDCD4: ExTRI2; PMID 27119229
- PDE4A: ExTRI2; PMID 22525277
- PDE4D: ExTRI2; PMID 22525277
- PDGFB: ExTRI2, DoRothEA_A (2 up, 0 down); PMID 20061373, 24194900, 33591958, 30553971
- PDK4: ExTRI2; PMID 22313584
- PF4 (platelet factor 4): ExTRI2 (2 up, 0 down); PMID 34559222
- PFKFB3: ExTRI2; PMID 37388539
- PGP: ExTRI2; PMID 22538402
- PHF8: ExTRI2; PMID 27991916
- PHLPP1: ExTRI2; PMID 24061475
- PKM: ExTRI2; PMID 30216369
- PLAU: ExTRI2; PMID 27490118
- PLIN2: ExTRI2 (3 up, 0 down); PMID 25829424, 25323790
- PLXNA2: ExTRI2; PMID 25271810
- PMAIP1: ExTRI2; PMID 26746864
- POU5F1: ExTRI2, GEREDB, DoRothEA_A (26 up, 1 down); PMID 19755485, 27373565, 25271810, 21947321, 37489462, 34381769, 36804853, 21499329 and 18 more
- PPP3CA (protein phosphatase 3 catalytic subunit alpha): ExTRI2; PMID 34931765
- PRDX2 (peroxiredoxin 2): Pavlidis2021 (2 up, 0 down); PMID 26837221
- PRKCD: ExTRI2; PMID 26307391
- PRND: ExTRI2; PMID 16297464
- PROK2: ExTRI2; PMID 38057865
- PROM1: ExTRI2 (8 up, 0 down); PMID 23840432, 34976166, 29492900, 30784290, 36804853, 21947321
- PROX1: ExTRI2, Pavlidis2021 (5 up, 0 down); PMID 23395615
- PTGES: ExTRI2; PMID 23042097
- PTGS2: ExTRI2 (7 up, 0 down); PMID 31148341, 25487445, 25565665, 31765607, 25966094, 20495569
- PTHLH: ExTRI2 (3 up, 0 down); PMID 20890122, 23662774
- PTK6: ExTRI2; PMID 23928995
- PTPMT1 (protein tyrosine phosphatase mitochondrial 1): ExTRI2 (3 up, 0 down); PMID 26898802
- PTPRB: ExTRI2 (4 up, 0 down); PMID 25574837
- PTPRJ (protein tyrosine phosphatase receptor type J): ExTRI2; PMID 23007793
- PTPRZ1: ExTRI2, TRRUST, SIGNOR (4 up, 0 down); PMID 20224786, 15833863
- PVT1: ExTRI2 (2 up, 0 down); PMID 34321604
- RAD50: ExTRI2 (2 up, 0 down); PMID 37070589
- RBFOX2: ExTRI2; PMID 12767996
- RETNLB: ExTRI2; PMID 27150457
- RGS4: ExTRI2; PMID 22970249
- RHOA: ExTRI2; PMID 33619535
- RNASEH2A: ExTRI2; PMID 34165025
- RNASET2: ExTRI2 (2 up, 0 down); PMID 36728187
- RNF146: ExTRI2; PMID 35721496
- ROR2: ExTRI2; PMID 20185829
- SCGB3A1: ExTRI2, GEREDB (2 up, 0 down); PMID 20660313
- SCNN1G: ExTRI2; PMID 37285404
- SEMA6A: ExTRI2 (2 up, 0 down); PMID 36739418
- SERPINB3: ExTRI2 (6 up, 0 down); PMID 28935635, 25544768, 35874657, 31817100
- SERPINE1: ExTRI2, HTRI, TRRUST, TFactS, GEREDB, DoRothEA_A (18 up, 0 down); PMID 15039136, 20039838, 17570486, 16778202, 20061373, 17804822, 25489981, 27635045 and 6 more
- SH2D3A: ExTRI2; PMID 34929442
- SHH: ExTRI2; PMID 25585786
- SLC11A2: ExTRI2, DoRothEA_A (2 up, 1 down); PMID 30659096, 19147412, 27546461, 33822774, 19352007, 21436314, 23395174, 26124130 and 2 more
- SLC1A5: ExTRI2; PMID 31866442
- SLC2A1: ExTRI2 (11 up, 0 down); PMID 35102545, 15258146, 31339433, 23671606, 21265952, 17202795, 36500549, 30555801 and 13 more
- SLC2A3: ExTRI2; PMID 35501580, 18371555
- SLC31A1: ExTRI2; PMID 22684009
- SLC39A8: ExTRI2; PMID 26241779
- SLC3A2 (solute carrier family 3 member 2): ExTRI2; PMID 35596131
- SLC40A1: ExTRI2; PMID 23174565
- SLC4A4: ExTRI2; PMID 27197160
- SLC4A9 (solute carrier family 4 member 9): ExTRI2; PMID 27197160
- SLC7A11: ExTRI2; PMID 38173534
- SLC7A5: ExTRI2 (7 up, 0 down); PMID 30761250, 23103253, 33321829, 32715162
- SLPI: ExTRI2; PMID 33485930
- SLTM (SAFB like transcription modulator): ExTRI2 (3 up, 0 down); PMID 25831463, 33088626

Regulator: EPAS1 (endothelial PAS domain protein 1)
